Pathway: glycolysis
Organism: Campylobacter fetus subsp. fetus (strain 82-40)

Class: Carbohydrate degradation

Sub-pathway: pyruvate from D-glyceraldehyde 3-phosphate
Step 2 of 5: Phosphoglycerate kinase, gene pgk (CFF8240_1428), UniProt A0RQT4, EC 2.7.2.3
  (2R)-3-phosphoglycerate + ATP = (2R)-3-phospho-glyceroyl phosphate + ADP [RHEA:14801]
  Location: Cytoplasm
  Evidence for the pathway: by sequence model
Step 4 of 5: Enolase, gene eno (CFF8240_0200), UniProt A0RMH2, EC 4.2.1.11
  (2R)-2-phosphoglycerate = phosphoenolpyruvate + H2O [RHEA:10164]
  Cofactors: Mg(2+)
  Location: Cytoplasm. Secreted. Cell surface
  Function: Catalyzes the reversible conversion of 2-phosphoglycerate (2-PG) into phosphoenolpyruvate (PEP). It is essential for the degradation of carbohydrates via glycolysis.
  Evidence for the pathway: by sequence model
